LMAN1: pathway-derived functional interactions
Reactome functional interaction network. Organism: Homo sapiens.

LMAN1 acts on [activation] PTPN2.
LMAN1 is acted on by [catalysis] CSNK1D.
LMAN1 is functionally linked, without direction, to [same complex, same reaction] TRAPPC2B.
LMAN1 is functionally linked, without direction, to [same complex, shared input] CTSC, CTSZ, F5, F8, GOLGA2, GORASP1, RAB1A, SAR1B, SEC13, SEC16A, SEC16B, SEC22B, SEC23A, SEC23IP, SEC24A, SEC24B, SEC24C, SEC24D, SEC31A, SERPINA1, TFG, TRAPPC1, TRAPPC10, TRAPPC2L, TRAPPC3, TRAPPC4, TRAPPC5, TRAPPC6A, TRAPPC6B, TRAPPC9, USO1.
LMAN1 is functionally linked, without direction, to [same complex] MCFD2.
LMAN1 is functionally linked, without direction, to [shared input] BET1, GOSR2, SCFD1, STX5.